Protoheme biosynthesis in Klebsiella variicola (strain 342) (Klebsiella pneumoniae)

Class: Porphyrin-containing compound metabolism

Sub-pathway: protoheme from protoporphyrin-IX
Step 1 of 1: Ferrochelatase, gene hemH (KPK_4223), UniProt B5Y0N2, EC 4.98.1.1
  heme b + 2 H(+) = protoporphyrin IX + Fe(2+) [RHEA:22584]
  Location: Cytoplasm
  Function: Catalyzes the ferrous insertion into protoporphyrin IX.
  Evidence for the pathway: by sequence model
